CARD16 (Homo sapiens): relations recorded in Comparative Toxicogenomics Database
Pathway Commons computed the links between genes from records about chemicals. Many just mean that two genes share a chemical or a treatment in the cited papers.

CARD16 has its expression controlled by TGFB1 [PMID 30165855].
CARD16 is affected by (-)-demecolcine [PMID 23649840]; 17beta-estradiol [PMID 30165855]; 2,2',5,5'-tetrachlorobiphenyl [PMID 36804509]; Arsenic Trioxide [PMID 26705709]; Resveratrol [PMID 25888808]; aflatoxin B1 [PMID 20106945, 27153756]; all-trans-retinoic acid [PMID 33167477]; benzo[a]pyrene [PMID 27901495]; benzo[a]pyrene diol epoxide I [PMID 20382639]; cannabidiol [PMID 27932991]; cyclosporin A [PMID 20106945, 27989131]; doxorubicin [PMID 29803840]; ethyl methanesulfonate [PMID 23649840]; formaldehyde [PMID 23649840, 27905399]; methyl methanesulfonate [PMID 23649840]; nickel atom [PMID 24768652]; ozone [PMID 35430440]; paracetamol [PMID 29067470]; potassium chromate [PMID 22714537]; propanal [PMID 26079696]; sodium arsenite [PMID 22714537]; triadimefon [PMID 26705709]; triclosan [PMID 30510588]; valproic acid [PMID 25979313, 29154799].